harzianopyridone biosynthetic gene cluster from Trichoderma harzianum (MIBiG BGC0002066)

Organism: Trichoderma harzianum (NCBI taxon 5544)
Biosynthetic class: NRPS, Type I; PKS, Iterative type I
Locus: JOKZ01000072.1, positions 16184-48619. Evidence linking the locus to the compound: Enzymatic assays; Heterologous expression; Gene expression correlated with compound production
Annotation: completeness complete, quality questionable.

Compounds
- harzianopyridone: SMILES CC=CCC(C)C(=O)C1=C(O)C(OC)=C(OC)[NH]C1=O; bioactivity: antifungal, inhibitor; structure evidence: NMR; Mass spectrometry; Total synthesis; database ids pubchem:54697782, npatlas:NPA033004

Assembly line
Module 1 on THAR02_03289 (PKS modular): ketosynthase - acyltransferase - dehydratase - ketoreductase - methyltransferase. iterative
Module 2 on THAR02_03289 (NRPS type1): condensation (LCL) - adenylation selecting tyrosine [Structure-based inference; Heterologous expression]. inactive

Genes, in cluster order
- THAR02_03282 (KKP04592.1): Transcription factor
- THAR02_03283 (KKP04593.1): O-methyl transferase. role: tailoring (shown by activity assay)
- THAR02_03284 (KKP04594.1): Flavin-dependent monooxygenase. role: tailoring (shown by activity assay)
- THAR02_03285 (KKP04595.1): cytochrome P450 monooxygenase. role: tailoring (shown by activity assay); domains p450
- THAR02_03286 (KKP04596.1): trans enoyl-reductase. role: precursor biosynthesis (shown by other in vivo study); domain order PKS_ER
- THAR02_03287 (KKP04597.1): Flavin-dependent monooxygenase. predicted role: biosynthetic, additional
- THAR02_03288 (KKP04598.1): cytochrome P450 monooxygenase. role: scaffold biosynthesis (shown by other in vivo study); domains p450
- THAR02_03289 (KKP04599.1): Non-ribosomal peptide synthetase - Polyketide synthase. role: precursor biosynthesis (shown by other in vivo study); domain order PKS_KS(Iterative-KS) - PKS_AT - PKS_DH - cMT - PKS_KR - PKS_PP - Condensation_LCL - AMP-binding - PP-binding - TD
- THAR02_03290 (KKP04600.1): Transcription factor
- THAR02_03291 (KKP04601.1): major facilitator superfamily transporter. predicted role: transport

References: PMID 32365298, doi:10.1039/P19890001885, doi:10.1271/bbb1961.55.2629, doi:10.1002/jhet.5570320403